Caption: NO is produced from L-arginine by nitric oxide synthase (NOS) of which there are three isoforms: neuronal NOS1 (nNOS), endothelial NOS3 (eNOS) and inducible NOS2 (iNOS). NO targets guanylate cyclase-1 (GC-1), a heterodimeric protein capable of converting GMP to cGMP. cGMP produced by GC-1 can target cGMP-gated ion channels, and activate downstream kinase signaling cascades. Phosphodiesterase enzymes (PDE) bind to cGMP and catalyse its breakdown into GMP – PDEs act as important regulators of signal transduction mediated by cGMP. cGMP bioavailability in the cell can be modulated in two ways: 1) through the use of GC-1 stimulators and activators, which increase production of cGMP, or, 2) through the use of PDE inhibitors which prevent the breakdown of cGMP in the cell.
Paper: The Nitric Oxide-Guanylate Cyclase Pathway and Glaucoma. Lauren K. Wareham, et al. Nitric Oxide. 2018 Jul 1;77:75-87. PMC6424573, F2
Pathway figure: NO-GC-1-cGMP pathway
